EC 2.1.1.80: protein-glutamate O-methyltransferase

Other names: methyl-accepting chemotaxis protein O-methyltransferase
Class: Transferases (EC 2.-.-.-) > Transferring one-carbon groups (EC 2.1.-.-) > Methyltransferases (EC 2.1.1.-)
Reaction catalysed:
- L-glutamyl-[protein] + S-adenosyl-L-methionine = [protein]-L-glutamate 5-O-methyl ester + S-adenosyl-L-homocysteine
Rhea reactions: L-glutamyl-[protein] + S-adenosyl-L-methionine = [protein]-L-glutamate 5-O-methyl ester + S-adenosyl-L-homocysteine (RHEA:24452)
Comments:
- Forms ester groups with L-glutamate residues in a number of membrane proteins.
- Formerly EC 2.1.1.24.

Swiss-Prot proteins (22 in 19 organisms):
- Bacillus subtilis (strain 168): cheR (P31105)
- Borreliella burgdorferi (strain ATCC 35210 / DSM 4680 / CIP 102532 / B31) (Borrelia burgdorferi): cheR (O51069)
- Campylobacter jejuni subsp. jejuni serotype O:2 (strain ATCC 700819 / NCTC 11168): cheR (Q0P9X6)
- Campylobacter jejuni subsp. jejuni serotype O:23/36 (strain 81-176): cheR (A1VZQ6)
- Escherichia coli (strain K12): cheR (P07364)
- Halalkalibacterium halodurans (strain ATCC BAA-125 / DSM 18197 / FERM 7344 / JCM 9153 / C-125) (Bacillus halodurans): cheR (Q9KCB8)
- Halobacterium salinarum (strain ATCC 29341 / DSM 671 / R1): cheR (B0R4J5)
- Klebsiella aerogenes (strain ATCC 13048 / DSM 30053 / CCUG 1429 / JCM 1235 / KCTC 2190 / NBRC 13534 / NCIMB 10102 / NCTC 10006 / CDC 819-56) (Enterobacter aerogenes): cheR (P21824)
- Listeria innocua serovar 6a (strain ATCC BAA-680 / CLIP 11262): cheR (Q92DX0)
- Listeria monocytogenes serovar 1/2a (strain ATCC BAA-679 / EGD-e): cheR (Q9XDE8)
- Myxococcus xanthus: frzF (P31759)
- Pseudomonas aeruginosa (strain ATCC 15692 / DSM 22644 / CIP 104116 / JCM 14847 / LMG 12228 / 1C / PRS 101 / PAO1): cheR1 (O87131), cheR2 (Q9I6V7)
- Pseudomonas putida (strain ATCC 47054 / DSM 6125 / CFBP 8728 / NCIMB 11950 / KT2440): cheR2 (Q88ER1)
- Rhizobium etli (strain ATCC 51251 / DSM 11541 / JCM 21823 / NBRC 15573 / CFN 42): cheRch1 (Q2KCH9)
- Salmonella typhimurium (strain LT2 / SGSC1412 / ATCC 700720): cheR (P07801)
- Thermotoga maritima (strain ATCC 43589 / DSM 3109 / JCM 10099 / NBRC 100826 / MSB8): cheR (Q9WYT5)
- Vibrio anguillarum (Listonella anguillarum): cheR (Q57508)
- Vibrio cholerae serotype O1 (strain ATCC 39315 / El Tor Inaba N16961): cheR1 (Q9KQ06), cheR2 (Q9KS61), cheR3 (Q9KKL3)
- Vibrio parahaemolyticus serotype O3:K6 (strain RIMD 2210633): cheR (Q9X9K2)
